# N8-Acetylspermidine
KEGG compound C01029

Properties
  Formula: C9H21N3O
  Exact mass: 187.1685
  Mol weight: 187.28

Reactions
  N8-Acetylspermidine + H2O <=> Acetate + Spermidine (R07300, EC 3.5.1.48)
  N8-Acetylspermidine + Oxygen + H2O <=> 1,3-Diaminopropane + N4-Acetylaminobutanal + Hydrogen peroxide (R09075, EC 1.5.3.15)

Cross-references
  CAS: 13431-24-8
  PubChem: 4273
  ChEBI: 27911
  PDB-CCD: Q9C[PDBj]
  J-GLOBAL: J362.759D
